Curated chemical-gene interactions, Comparative Toxicogenomics Database
Organism: Homo sapiens

The compound results in decreased expression of protein:
- GRB2, MAPK1, MAPK3, MMP2, MMP7 (PMID 21695758)
- BIRC3, BIRC5, CAST, XIAP (PMID 17647244)
- BCL2, EGFR (PMID 34724321)
- CCNB1, CDC25C (PMID 24650757)
- LAMP1, MKI67 (PMID 37209385)

The compound results in increased expression of mRNA:
- CDKN1A, GADD45A, GSTP1, NDRG1 (PMID 17937621)
- CYP2B1, CYP2B2, CYP2B6, NQO1 (PMID 17353348)
- ABCB1 (PMID 22397993)
- BAX (PMID 17647244)
- TP53 (PMID 24650757)

The compound results in decreased expression of mRNA:
- ABCC1, ABCC4 (PMID 22397993)
- BCL2, CAST (PMID 17647244)
- CCNB1 (PMID 24650757)

The compound affects the expression of protein:
- MAP2K7, MAP3K3, MMP9, NOS2, PTGS2 (PMID 21695758)

The compound results in increased activity of protein:
- CASP3, CASP4, CASP9 (PMID 17647244)
- TXNRD1 (PMID 17937621)

The compound results in decreased activity of protein:
- CYP1A1, CYP2A6 (PMID 18339364)
- CYP2E1 (PMID 15974642)
- PTGS2 (PMID 15523159)

The compound results in decreased phosphorylation of protein:
- MAPK1, MAPK3 (PMID 34724321)
- MTOR (PMID 37209385)

The compound results in increased expression of protein:
- BAX (PMID 17647244)
- SQSTM1 (PMID 37209385)

The compound affects the expression of mRNA:
- ABCC3 (PMID 22397993)

The compound results in increased cleavage of protein:
- CASP3 (PMID 34724321)

The compound results in increased phosphorylation of protein:
- CHEK1 (PMID 24650757)

The compound results in decreased metabolism of protein:
- CTSD (PMID 37209385)

The compound results in decreased localization of protein:
- DIABLO (PMID 17647244)

The compound results in decreased expression of protein alternative form:
- ESR1 (PMID 34724321)

Interactions in context:
- the compound inhibits the reaction [tobacco tar analog results in decreased expression of ABCD2 mRNA] (PMID 36758788)
- [the compound co-treated with Resveratrol] results in increased expression of BAX mRNA (PMID 18512326)
- the compound inhibits the reaction [Estradiol results in decreased expression of BAX protein] (PMID 34724321)
- ESR1 protein alternative form promotes the reaction [the compound inhibits the reaction [Estradiol results in decreased expression of BAX protein]] (PMID 34724321)
- [the compound co-treated with Resveratrol] results in decreased expression of BCL2 mRNA (PMID 18512326)
- the compound inhibits the reaction [Estradiol results in increased expression of BCL2 protein] (PMID 34724321)
- ESR1 protein alternative form promotes the reaction [the compound inhibits the reaction [Estradiol results in increased expression of BCL2 protein]] (PMID 34724321)
- the compound inhibits the reaction [tobacco tar analog results in decreased expression of BTN3A2 mRNA] (PMID 36758788)
- the compound inhibits the reaction [tobacco tar analog results in increased expression of CAMP mRNA] (PMID 36758788)
- the compound inhibits the reaction [Estradiol results in decreased cleavage of CASP3 protein] (PMID 34724321)
- ESR1 protein alternative form promotes the reaction [the compound inhibits the reaction [Estradiol results in decreased cleavage of CASP3 protein]] (PMID 34724321)
- CHEK1 protein promotes the reaction [the compound results in decreased expression of CCNB1 protein] (PMID 24650757)
- the compound inhibits the reaction [tobacco tar analog results in decreased expression of CD1D mRNA] (PMID 36758788)
- the compound inhibits the reaction [Valproic Acid results in increased expression of CD36 mRNA] (PMID 33007364)
- the compound inhibits the reaction [Valproic Acid results in increased expression of CD36 protein] (PMID 33007364)
- CHEK1 protein promotes the reaction [the compound results in decreased expression of CDC25C protein] (PMID 24650757)
- the compound inhibits the reaction [tobacco tar analog results in decreased expression of CERKL mRNA] (PMID 36758788)
- the compound inhibits the reaction [Ethanol results in increased expression of CYP2A6 mRNA] (PMID 22530035)
- the compound inhibits the reaction [Ethanol results in increased expression of CYP2A6 protein] (PMID 22530035)
- the compound inhibits the reaction [4-biphenylamine results in increased expression of CYP2E1 protein] (PMID 33847444)
- the compound inhibits the reaction [Arachidonic Acid promotes the reaction [CYP2E1 protein results in increased expression of KLF6 mRNA]] (PMID 22486562)
- the compound inhibits the reaction [CYP2E1 protein promotes the reaction [Arachidonic Acid results in increased expression of KLF6 mRNA alternative form]] (PMID 22486562)
- the compound inhibits the reaction [CYP2E1 protein results in increased susceptibility to [ferric nitrilotriacetate co-treated with Arachidonic Acid]] (PMID 12086689)
- the compound inhibits the reaction [Ethanol results in increased expression of CYP2E1 protein] (PMID 22138249)
- the compound inhibits the reaction [Valproic Acid results in increased expression of and results in increased activity of CYP2E1 protein] (PMID 33007364)
- the compound inhibits the reaction [Valproic Acid results in increased expression of CYP2E1 mRNA] (PMID 33007364)
- [Propolis co-treated with the compound] inhibits the reaction [4-biphenylamine results in increased expression of CYP2E1 protein] (PMID 33847444)
- the compound inhibits the reaction [tobacco tar analog results in increased expression of DDX11L1 mRNA] (PMID 36758788)
- the compound inhibits the reaction [tobacco tar analog results in increased expression of DDX11L9 mRNA] (PMID 36758788)
- the compound inhibits the reaction [Valproic Acid results in increased expression of DGAT2 mRNA] (PMID 33007364)
- the compound inhibits the reaction [Valproic Acid results in increased expression of DGAT2 protein] (PMID 33007364)
- the compound inhibits the reaction [tobacco tar analog results in increased expression of DLGAP1-AS2 mRNA] (PMID 36758788)
- the compound inhibits the reaction [tobacco tar analog results in increased expression of DRAXIN mRNA] (PMID 36758788)
- the compound inhibits the reaction [tobacco tar analog results in increased expression of ELFN1 mRNA] (PMID 36758788)
- [the compound co-treated with Resveratrol] results in increased expression of FAS protein (PMID 18512326)
- the compound inhibits the reaction [tobacco tar analog results in increased expression of GOLT1A mRNA] (PMID 36758788)
- the compound inhibits the reaction [tobacco tar analog results in increased expression of HOXB9 mRNA] (PMID 36758788)
- the compound inhibits the reaction [tobacco tar analog results in increased expression of HSPA6 mRNA] (PMID 36758788)
- the compound inhibits the reaction [tobacco tar analog results in increased expression of IL1RL1 mRNA] (PMID 36758788)
- the compound inhibits the reaction [tobacco tar analog results in decreased expression of IL1RN mRNA] (PMID 36758788)
- the compound inhibits the reaction [tobacco tar analog results in decreased expression of KCNH8 mRNA] (PMID 36758788)
- the compound inhibits the reaction [Arachidonic Acid results in increased expression of KLF6 mRNA alternative form] (PMID 22486562)
- the compound inhibits the reaction [tobacco tar analog results in increased expression of KLHL10 mRNA] (PMID 36758788)
- the compound inhibits the reaction [tobacco tar analog results in decreased expression of LINC00665 mRNA] (PMID 36758788)
- the compound inhibits the reaction [tobacco tar analog results in decreased expression of LMO3 mRNA] (PMID 36758788)
- the compound results in increased phosphorylation of and results in increased activity of MAPK8 protein (PMID 17647244)
- the compound inhibits the reaction [tobacco tar analog results in increased expression of NELL2 mRNA] (PMID 36758788)
- the compound inhibits the reaction [tobacco tar analog results in increased expression of NEURL1 mRNA] (PMID 36758788)
- the compound inhibits the reaction [tobacco tar analog results in increased expression of NPY1R mRNA] (PMID 36758788)
- the compound inhibits the reaction [tobacco tar analog results in increased expression of OSCAR mRNA] (PMID 36758788)
- the compound inhibits the reaction [tobacco tar analog results in increased expression of PAPPA2 mRNA] (PMID 36758788)
- the compound inhibits the reaction [tobacco tar analog results in decreased expression of PILRA mRNA] (PMID 36758788)
- the compound inhibits the reaction [Ethanol results in decreased expression of PPARA protein] (PMID 22138249)
- the compound inhibits the reaction [tobacco tar analog results in increased expression of PYY mRNA] (PMID 36758788)
- the compound inhibits the reaction [tobacco tar analog results in decreased expression of RIMBP3 mRNA] (PMID 36758788)
- the compound inhibits the reaction [tobacco tar analog results in increased expression of RNF103-CHMP3 mRNA] (PMID 36758788)
- the compound inhibits the reaction [tobacco tar analog results in decreased expression of S1PR5 mRNA] (PMID 36758788)
- the compound inhibits the reaction [tobacco tar analog results in decreased expression of SH2D3C mRNA] (PMID 36758788)
- the compound inhibits the reaction [tobacco tar analog results in decreased expression of SLC1A1 mRNA] (PMID 36758788)
- the compound inhibits the reaction [tobacco tar analog results in decreased expression of SLC38A4 mRNA] (PMID 36758788)
- the compound inhibits the reaction [Ethanol results in increased expression of SREBF1 protein] (PMID 22138249)
- the compound inhibits the reaction [tobacco tar analog results in decreased expression of THY1 mRNA] (PMID 36758788)
- the compound inhibits the reaction [tobacco tar analog results in increased expression of TRPV3 mRNA] (PMID 36758788)
- the compound inhibits the reaction [tobacco tar analog results in increased expression of UNC79 mRNA] (PMID 36758788)
- the compound inhibits the reaction [tobacco tar analog results in decreased expression of ZNF890P mRNA] (PMID 36758788)

Effects on cell and tissue processes:
- the compound results in decreased activation of protein kinase B activity, in Liver, Hepatocytes, Cell Line (PMID 34724321)
- the compound results in decreased activation of protein kinase B activity, in Hep G2 Cells, Heterografts (PMID 34724321)
- the compound results in decreased autophagosome-lysosome fusion, in Hep G2 Cells (PMID 37209385)
- the compound results in decreased autophagosome-lysosome fusion, in Liver, Cell Line, Tumor (PMID 37209385)
- [Chloroquine co-treated with the compound] results in decreased autophagosome-lysosome fusion, in Hep G2 Cells (PMID 37209385)
- [Chloroquine co-treated with the compound] results in decreased autophagosome-lysosome fusion, in Liver, Cell Line, Tumor (PMID 37209385)
- the compound results in increased autophagosome organization, in Hep G2 Cells (PMID 37209385)
- the compound results in increased autophagosome organization, in Liver, Cell Line, Tumor (PMID 37209385)
- [Chloroquine co-treated with the compound] results in increased autophagosome organization, in Hep G2 Cells (PMID 37209385)
- [Chloroquine co-treated with the compound] results in increased autophagosome organization, in Liver, Cell Line, Tumor (PMID 37209385)
- the compound analog inhibits the reaction [Ethanol results in decreased cell growth], in Hepatocytes, Cell Line (PMID 29694836)
- the compound results in decreased cell growth, in U937 Cells (PMID 29694836)
- the compound results in decreased cell growth, in Hepatocytes, Cell Line (PMID 29694836)
- 3-methyladenine inhibits the reaction [the compound results in decreased cell population proliferation], in Hep G2 Cells (PMID 37209385)
- 3-methyladenine promotes the reaction [the compound results in increased cell population proliferation], in Liver, Cell Line, Tumor (PMID 37209385)
- the compound results in decreased cell population proliferation, in Colon, Cell Line, Tumor (PMID 21695758)
- the compound results in decreased cell population proliferation, in Hep G2 Cells (PMID 37209385)
- the compound results in increased cell population proliferation, in Liver, Cell Line, Tumor (PMID 37209385)
- Chloroquine inhibits the reaction [the compound results in increased cell population proliferation], in Liver, Cell Line, Tumor (PMID 37209385)
- Chloroquine promotes the reaction [the compound results in decreased cell population proliferation], in Hep G2 Cells (PMID 37209385)
- 3-methyladenine inhibits the reaction [the compound results in decreased cellular metabolic process], in Hep G2 Cells (PMID 37209385)
- 3-methyladenine inhibits the reaction [the compound results in decreased cellular metabolic process], in Liver, Cell Line, Tumor (PMID 37209385)
- the compound inhibits the reaction [4-biphenylamine results in decreased cellular metabolic process], in Hep G2 Cells (PMID 33847444)
- the compound inhibits the reaction [Hydrogen Peroxide results in decreased cellular metabolic process], in Hep G2 Cells (PMID 33847444)
- the compound results in decreased cellular metabolic process, in Hep G2 Cells (PMID 37209385)
- the compound results in decreased cellular metabolic process, in Liver, Cell Line, Tumor (PMID 37209385)
- Chloroquine promotes the reaction [the compound results in decreased cellular metabolic process], in Hep G2 Cells (PMID 37209385)
- Chloroquine promotes the reaction [the compound results in decreased cellular metabolic process], in Liver, Cell Line, Tumor (PMID 37209385)
- [Propolis co-treated with the compound] inhibits the reaction [4-biphenylamine results in decreased cellular metabolic process], in Hep G2 Cells (PMID 33847444)
- the compound inhibits the reaction [[Valproic Acid affects glutathione metabolic process] which results in decreased abundance of Glutathione], in Hepatocytes, Cell Line (PMID 33007364)
- the compound inhibits the reaction [Arachidonic Acid promotes the reaction [[CYP2E1 protein affects hydrogen peroxide metabolic process] which results in increased abundance of Hydrogen Peroxide]], in Hep G2 Cells, Intracellular Space (PMID 22486562)
- the compound analog inhibits the reaction [Acetaminophen results in increased lactate dehydrogenase activity], in Hepatocytes, Cell Line (PMID 29694836)
- the compound analog inhibits the reaction [Ethanol results in increased lactate dehydrogenase activity], in Hepatocytes, Cell Line (PMID 29694836)
- the compound inhibits the reaction [Ethanol results in increased lactate dehydrogenase activity], in Hepatocytes, Cell Line (PMID 29694836)
- the compound promotes the reaction [Acetaminophen results in increased lactate dehydrogenase activity], in Hepatocytes, Cell Line (PMID 29694836)
- the compound inhibits the reaction [[Valproic Acid affects lipid catabolic process] which results in increased abundance of Malondialdehyde], in Hepatocytes, Cell Line (PMID 33007364)
- the compound inhibits the reaction [Valproic Acid results in increased lipid droplet formation], in Hepatocytes, Cell Line (PMID 33007364)
- the compound results in increased lysosomal lumen pH elevation, in Hep G2 Cells, Lysosomes (PMID 37209385)
- the compound results in increased lysosomal lumen pH elevation, in Liver, Cell Line, Tumor, Lysosomes (PMID 37209385)
- the compound affects MAP kinase activity, in Colon, Cell Line, Tumor (PMID 21695758)
- [the compound co-treated with Oxygen deficiency] results in increased negative regulation of cell population proliferation, in Mammary Glands, Human, Cell Line, Tumor (PMID 28574600)
- the compound results in increased negative regulation of cell population proliferation, in Liver, Hepatocytes, Cell Line (PMID 34724321)
- the compound results in increased negative regulation of G2/M transition of mitotic cell cycle, in Cell Line, Tumor (PMID 24650757)
- CHEK1 protein promotes the reaction [the compound results in increased negative regulation of G2/M transition of mitotic cell cycle], in Cell Line, Tumor (PMID 24650757)
- the compound results in increased negative regulation of mitotic cell cycle, in Hep G2 Cells, Heterografts (PMID 34724321)
- the compound results in increased negative regulation of NAD(P)H oxidase activity, in Mammary Glands, Human, Cell Line, Tumor (PMID 30396169)
- [the compound results in increased negative regulation of NAD(P)H oxidase activity] which results in decreased thioredoxin-disulfide reductase activity, in Mammary Glands, Human, Cell Line, Tumor (PMID 30396169)
- the compound results in increased positive regulation of apoptotic process, in Liver, Hepatocytes, Cell Line (PMID 34724321)
- the compound results in increased positive regulation of apoptotic process, in Hep G2 Cells, Heterografts (PMID 34724321)
- the compound results in decreased positive regulation of cell population proliferation, in Mammary Glands, Human, Cell Line, Tumor (PMID 25927362)
- the compound inhibits the reaction [Estradiol results in increased positive regulation of ERK1 and ERK2 cascade], in Liver, Hepatocytes, Cell Line, Tumor (PMID 34724321)
- ESR1 protein alternative form promotes the reaction [the compound inhibits the reaction [Estradiol results in increased positive regulation of ERK1 and ERK2 cascade]], in Liver, Hepatocytes, Cell Line, Tumor (PMID 34724321)
- 3-methyladenine inhibits the reaction [the compound results in increased protein lipidation], in Hep G2 Cells (PMID 37209385)
- 3-methyladenine inhibits the reaction [the compound results in increased protein lipidation], in Liver, Cell Line, Tumor (PMID 37209385)
- the compound results in increased protein lipidation, in Hep G2 Cells (PMID 37209385)
- the compound results in increased protein lipidation, in Liver, Cell Line, Tumor (PMID 37209385)
- Chloroquine promotes the reaction [the compound results in increased protein lipidation], in Hep G2 Cells (PMID 37209385)
- Chloroquine promotes the reaction [the compound results in increased protein lipidation], in Liver, Cell Line, Tumor (PMID 37209385)
- dorsomorphin inhibits the reaction [the compound results in increased protein lipidation], in Hep G2 Cells (PMID 37209385)
- dorsomorphin inhibits the reaction [the compound results in increased protein lipidation], in Liver, Cell Line, Tumor (PMID 37209385)
- the compound results in increased protein ubiquitination, in Liver, Cell Line, Tumor (PMID 37209385)
- the compound results in increased protein ubiquitination, in Hep G2 Cells (PMID 37209385)
- the compound inhibits the reaction [Ethanol affects reactive oxygen species metabolic process], in U937 Cells (PMID 22530035)
- the compound inhibits the reaction [[Valproic Acid affects reactive oxygen species metabolic process] which results in increased abundance of Reactive Oxygen Species], in Hepatocytes, Cell Line (PMID 33007364)
- the compound inhibits the reaction [Ethanol affects response to oxidative stress], in U937 Cells (PMID 22530035)
- the compound inhibits the reaction [Arachidonic Acid promotes the reaction [[CYP2E1 protein affects superoxide anion generation] which results in increased abundance of Superoxides]], in Hep G2 Cells, Intracellular Space (PMID 22486562)
- the compound analog results in decreased viral genome replication, in U937 Cells (PMID 29694836)
- the compound results in decreased viral genome replication, in U937 Cells (PMID 29694836)

Compound: allyl sulfide (MeSH C038491)
